C21-steroid hormone metabolism: steps and enzymes across species

Class: Lipid metabolism. Curated in 14 organisms.

Members:
- Cholesterol side-chain cleavage enzyme, mitochondrial (EC 1.14.15.6), 13 proteins: 6 reduced [adrenodoxin] + cholesterol + 3 O2 + 6 H(+) = 4-methylpentanal + pregnenolone + 6 oxidized [adrenodoxin] + 4 H2O; 2 reduced [adrenodoxin] + cholesterol + O2 + 2 H(+) = (22R)-hydroxycholesterol + 2 oxidized [adrenodoxin] + H2O; (22R)-hydroxycholesterol + 2 reduced [adrenodoxin] + O2 + 2 H(+) = (20R,22R)-20,22-dihydroxycholesterol + 2 oxidized [adrenodoxin] + H2O; (20R,22R)-20,22-dihydroxycholesterol + 2 reduced [adrenodoxin] + O2 + 2 H(+) = 4-methylpentanal + pregnenolone + 2 oxidized [adrenodoxin] + 2 H2O
- Cholesterol 24-hydroxylase (EC 1.14.14.25), 2 proteins: cholesterol + reduced [NADPH--hemoprotein reductase] + O2 = (24S)-hydroxycholesterol + oxidized [NADPH--hemoprotein reductase] + H2O + H(+); cholestanol + reduced [NADPH--hemoprotein reductase] + O2 = (24S)-hydroxycholestanol + oxidized [NADPH--hemoprotein reductase] + H2O + H(+); 7-dehydrocholesterol + reduced [NADPH--hemoprotein reductase] + O2 = cholesta-5,7-dien-3beta,24S-diol + oxidized [NADPH--hemoprotein reductase] + H2O + H(+); 7-dehydrocholesterol + reduced [NADPH--hemoprotein reductase] + O2 = cholesta-5,7-dien-3beta,25-diol + oxidized [NADPH--hemoprotein reductase] + H2O + H(+); desmosterol + reduced [NADPH--hemoprotein reductase] + O2 = (24Z),26-hydroxydesmosterol + oxidized [NADPH--hemoprotein reductase] + H2O + H(+); desmosterol + reduced [NADPH--hemoprotein reductase] + O2 = (24S)-25-epoxycholesterol + oxidized [NADPH--hemoprotein reductase] + H2O + H(+); 4beta-hydroxycholesterol + reduced [NADPH--hemoprotein reductase] + O2 = 4beta,24S-dihydroxycholesterol + oxidized [NADPH--hemoprotein reductase] + H2O + H(+); (24S)-hydroxycholesterol + reduced [NADPH--hemoprotein reductase] + O2 = (24S,25R)-24,26-dihydroxycholesterol + oxidized [NADPH--hemoprotein reductase] + H2O + H(+); (24S)-hydroxycholesterol + reduced [NADPH--hemoprotein reductase] + O2 = 24S,25-dihydroxycholesterol + oxidized [NADPH--hemoprotein reductase] + H2O + H(+); 7alpha-hydroxycholesterol + reduced [NADPH--hemoprotein reductase] + O2 = (24S)-7alpha-dihydroxycholesterol + oxidized [NADPH--hemoprotein reductase] + H2O + H(+); progesterone + reduced [NADPH--hemoprotein reductase] + O2 = 17alpha-hydroxyprogesterone + oxidized [NADPH--hemoprotein reductase] + H2O + H(+); testosterone + reduced [NADPH--hemoprotein reductase] + O2 = 16beta,17beta-dihydroxyandrost-4-en-3-one + oxidized [NADPH--hemoprotein reductase] + H2O + H(+); testosterone + reduced [NADPH--hemoprotein reductase] + O2 = 2-hydroxytestosterone + oxidized [NADPH--hemoprotein reductase] + H2O + H(+); testosterone + reduced [NADPH--hemoprotein reductase] + O2 = 6beta,17beta-dihydroxyandrost-4-en-3-one + oxidized [NADPH--hemoprotein reductase] + H2O + H(+)
- 3-alpha-(or 20-beta)-hydroxysteroid dehydrogenase (EC 1.1.1.53), 1 protein: androstan-3alpha,17beta-diol + NAD(+) = 17beta-hydroxyandrostanone + NADH + H(+)
